Text mining of the figure suggests these Homo sapiens genes: AOC1, AOC2

Caption: Effects of treatment with oral secretion (OS) of different Spodoptera species on plant hormone‐related gene expression and phytohormones in maize. Plants were subjected to the following treatments in the mechanical damage plus OS application experiment (MD + OS): mechanically damaged (MD), mechanically damaged and application of OS of Spodoptera frugiperda (MD‐Sf), Spodoptera exigua (MD‐Se), or Spodoptera littoralis (MD‐Sl). Treatments in the OS incubation experiment: incubation of cut maize leaves in distilled water (I‐W) or in 10% OS of S. frugiperda (I‐Sf), S. exigua (I‐Se), or S. littoralis (I‐Sl). Control plants (C) were kept untreated. Schematic diagram and heat map depict the biosynthesis pathway and the gene expression pattern of jasmonic acid (A), salicylic acid (B), and abscisic acid (C) pathways. Colour coding represents the range of log2(fold change relative to control). Genes differentially expressed between control and treatments are indicated by stars (false discovery rate [FDR] adjusted p < 0.05). For full datasets, refer to Supporting Information S7: Table S5. Concentrations of jasmonic acid (JA), jasmonoyl‐isoleucine (JA‐Ile), salicylic acid (SA) and abscisic acid (ABA) in maize leaves after treatments of MD + OS experiment (D) or OS incubation experiment (E) are shown in nanograms/FW: fresh weight. Error bars represent standard error of the mean (for H‐C, n = 2; for all the other treatments, n = 3). Different letters indicate significant differences among treatments (p < 0.05). p Values are given for treatment comparisons [GLM (family, Gaussian)], followed by pairwise comparisons of EMMeans
Paper: Three Closely Related Spodoptera Species Similarly Affect Gene Expression and Phytohormone Levels but Differentially Induce Volatile Emissions in Maize. Wenfeng Ye, et al. Plant Cell Environ. 2026 Jan 19;49(5). PMC13051760, F5
Pathway figure: Treatment with oral secretion (OS) of different Spodoptera species on plant hormone‐related gene expression and phytohormones in maize
